Organism: Campylobacter concisus 13826
EC: 1.17.7.3
Specific function: Converts 2C-methyl-D-erythritol 2,4-cyclodiphosphate (ME-2,4cPP) into 1-hydroxy-2-methyl-2-(E)-butenyl 4-diphosphate.
Domains: GcpE (PF04551)

Pathways
Biosynthesis of secondary metabolites (map01110); isopentenyl diphosphate biosynthesis via DXP pathway; Terpenoid backbone biosynthesis (map00900)

Associated metabolites
2-C-Methyl-D-erythritol

Gene Ontology
Biological process: terpenoid biosynthetic process; isopentenyl diphosphate biosynthetic process, methylerythritol 4-phosphate pathway
Molecular function: 4 iron, 4 sulfur cluster binding; iron ion binding; 4-hydroxy-3-methylbut-2-en-1-yl diphosphate synthase activity

Protein: 4-hydroxy-3-methylbut-2-en-1-yl diphosphate synthase (flavodoxin) (gene ISPG, UniProt A7ZCT9, HMDBP12216); also called 1-hydroxy-2-methyl-2-(E)-butenyl 4-diphosphate synthase